GPR30 Activation by 17Beta-Estradiol Promotes p62 Phosphorylation and Increases Estrogen Receptor A Protein Expression by Inducing Its Release from a Complex Formed with KEAP1
GPR30 Activation by 17β-Estradiol Promotes p62 Phosphorylation and Increases Estrogen Receptor α Protein Expression by Inducing Its Release from a Complex Formed with KEAP1. Chia-Lung Tsai, et al. J Pers Med. 2021 Sep;11(9):906. PMC8468056, F6

GPR30 activation by 17β-estradiol elicits the SRC/EGFR/PI3K/Akt/mTOR signaling pathway and promotes p62 phosphorylation—which in turn induces ESR1 protein expression through estrogen receptor α (ESR1) detachment from a complex formed with KEAP1. This complex interplay provides a link between the rapid-signal effects of estrogens (mediated by GRP30) and their canonical genomic effects (mediated by ESR1).

Text mining of the figure suggests these Homo sapiens genes: ESR1, SRC, KEAP1, EGFR, MTOR
